# putative membrane protein
KEGG ortholog K08980
